One subsystem of iEKO11_1354, a genome-scale metabolic model of Escherichia coli KO11FL: 14 reactions and 21 genes.

reaction | equation | compartment | EC | gene rule | PMID
Fumarate reductase | 2-Demethylmenaquinol 8 + Fumarate → 2-Demethylmenaquinone 8 + Succinate | cytosol | 1.3.99.1 | EKO11_4162 and EKO11_4161 and EKO11_4160 and EKO11_4159 | -
Succinyl-CoA synthetase (ADP-forming) | ATP + CoA + Succinate ⇌ ADP + Phosphate + Succinyl-CoA | cytosol | 6.2.1.5 | EKO11_3152 and EKO11_3151 | -
Fumarase | Fumarate + H2O ⇌ L-Malate | cytosol | 4.2.1.2 | EKO11_2165 or EKO11_2166 | -
Malate dehydrogenase | L-Malate + NAD+ ⇌ H+ + NADH + Oxaloacetate | cytosol | 1.1.1.37, 1.1.1.299 | EKO11_0488 | -
Citrate synthase | Acetyl-CoA + H2O + Oxaloacetate → Citrate + CoA + H+ | cytosol | 2.3.3.16, 2.3.3.1, 2.3.3.3 | EKO11_3159 | -
Aconitase (half-reaction A, Citrate hydro-lyase) | Citrate ⇌ Cis-Aconitate + H2O | cytosol | 4.2.1.3 | EKO11_3798 or EKO11_2575 | -
Aconitase (half-reaction B, Isocitrate hydro-lyase) | Cis-Aconitate + H2O ⇌ Isocitrate | cytosol | 4.2.1.3 | EKO11_3798 or EKO11_2575 | -
Isocitrate dehydrogenase (NADP) | Isocitrate + NADP+ ⇌ 2-Oxoglutarate + CO2 + NADPH | cytosol | 1.1.1.42 | EKO11_2698 | -
2-Oxogluterate dehydrogenase | 2-Oxoglutarate + CoA + NAD+ → CO2 + NADH + Succinyl-CoA | cytosol | 1.2.1.52, 2.3.1.61, 1.8.1.4, 1.2.4.2 | EKO11_3800 and EKO11_3154 and EKO11_3153 | -
Citrate lyase | Citrate → Acetate + Oxaloacetate | cytosol | 4.1.3.6 | (EKO11_3250 and EKO11_3249 and EKO11_3248) and EKO11_3251 | -
Malate oxidase | L-Malate + O2 ⇌ Hydrogen peroxide + Oxaloacetate | cytosol | 1.1.5.4 | - | -
Malate dehydrogenase (ubiquinone 8 as acceptor) | L-Malate + Ubiquinone-8 → Oxaloacetate + Ubiquinol-8 | cytosol | - | EKO11_1545 | -
Malate dehydrogenase (menaquinone 8 as acceptor) | L-Malate + Menaquinone 8 → Menaquinol 8 + Oxaloacetate | cytosol | - | EKO11_1545 | -
Fumarate reductase | Fumarate + Menaquinol 8 → Menaquinone 8 + Succinate | cytosol | - | EKO11_4162 and EKO11_4161 and EKO11_4160 and EKO11_4159 | -

Genes: EKO11_3798, EKO11_2575, EKO11_3800, EKO11_3154, EKO11_3153, EKO11_3250, EKO11_3249, EKO11_3248, EKO11_3251, EKO11_3159, EKO11_4162, EKO11_4161, EKO11_4160, EKO11_4159, EKO11_2165, EKO11_2166, EKO11_2698, EKO11_0488, EKO11_1545, EKO11_3152, EKO11_3151

Subsystem: Citric Acid Cycle